PD map overview
Parkinson's Disease Map. Organism: Homo sapiens.

For information on content, functionalities and referencing the Parkinson's disease map, click here. [-:-] Only full arrow is supported by CellDesigner. [-:-] CellDesigner supports lines with only one segment. [-:-] Only full arrow is supported by CellDesigner. [-:-] CellDesigner supports lines with only one segment. [-:-] Only full arrow is supported by CellDesigner. [-:-] CellDesigner supports lines with only one segment. [-:-] Only full arrow is supported by CellDesigner. [-:-] CellDesigner supports lines with only one segment. [-:-] Only full arrow is supported by CellDesigner. [-:-] CellDesigner supports lines with only one segment. [-:-] Only full arrow is supported by CellDesigner. [-:-] CellDesigner supports lines with only one segment. [-:-] Only full arrow is supported by CellDesigner. [-:-] CellDesigner supports lines with only one segment.

Interactions:
- Axonal remodeling and CDK5 signaling [neuron] stimulates Actin filament organization [microtubules]
- Axonal remodeling and CDK5 signaling [neuron] stimulates Microtubules and axonal transport [microtubules]
- Actin filament organization [microtubules] stimulates SNCA expression [nucleus]
- (synthesis) => SNCA [neuron] (stimulated by SNCA expression [nucleus])
- SNCA [neuron] => SNCA (stimulated by Endocytic vesicles [neuron])
- SNCA [neuron] => protofibril (SNCA) [neuron]
- SNCA [neuron] modulates Mitochondrial fission and fusion [mitochondrion]
- SNCA [neuron] inhibits Mitochondrial biogenesis [neuron]
- SNCA [neuron] => (degraded) (stimulated by Chaperone mediated autophagy [lysosome])
- SNCA [neuron] => proteins {ubiquitinated} [neuron] (stimulated by Ubiquitin proteasome system [neuron])
- SNCA [neuron] + proteins [neuron] => Lewy body (SNCA:proteins) [Lewy body] (stimulated by Lewy body formation [Lewy body])
- SNCA => (degraded) (stimulated by Microglial phagocytosis [microglia])
- protofibril (SNCA) [neuron] => protofibril (SNCA) (stimulated by Endocytic vesicles [neuron])
- protofibril (SNCA) => (degraded) (stimulated by Microglial phagocytosis [microglia])
- Mitochondrial fission and fusion [mitochondrion] modulates Mitophagy [mitochondrion]
- Mitochondrial fission and fusion [mitochondrion] modulates Cell death [neuron]
- Mitophagy [mitochondrion] inhibits Cell death [neuron]
- mitochondrion [mitochondrion] => mitochondrion [phagophore] (stimulated by PINK1 [neuron], PRKN [neuron], Mitophagy [mitochondrion], SQSTM1 [neuron])
- (synthesis) => apoptotoc neuron [neuron] (stimulated by Cell death [neuron])
- apoptotoc neuron [neuron] => apoptotoc neuron [microglia] (stimulated by Microglial phagocytosis [microglia])
- apoptotoc neuron [microglia] => (degraded) (stimulated by Microglial phagocytosis [microglia])
- mitochondrion [phagophore] => (degraded) (stimulated by Autophagy [phagophore])
- Mitochondrial biogenesis [neuron] stimulates Mitochondrial and ROS metabolism [mitochondrial matrix]
- Mitochondrial and ROS metabolism [mitochondrial matrix] modulates Mitochondrial fission and fusion [mitochondrion]
- proteins {ubiquitinated} [neuron] => proteins {ubiquitinated} [phagophore] (stimulated by SQSTM1 [neuron])
- proteins {ubiquitinated} [neuron] => (degraded) (stimulated by Ubiquitin proteasome system [neuron])
- proteins {ubiquitinated} [phagophore] => (degraded) (stimulated by Autophagy [phagophore])
- dopaminergic proteins (DRD2:TH:SLC6A3:DDC) [neuron] => dopaminergic proteins (DRD2:TH:SLC6A3:DDC) [neuron] (stimulated by Microtubules and axonal transport [microtubules])
- Microtubules and axonal transport [microtubules] stimulates Lewy body formation [Lewy body]
- dopaminergic proteins (DRD2:TH:SLC6A3:DDC) [neuron] stimulates Dopaminergic synapse [neuron]
- dopaminergic proteins (DRD2:TH:SLC6A3:DDC) [neuron] stimulates Dopamine metabolism [neuron]
- dopamine [neuron] => dopamine (stimulated by Dopaminergic synapse [neuron])
- DRD2 {inactive} [Striatal Medium Spiny Neuron D2] => DRD2 {active} [Striatal Medium Spiny Neuron D2] (requires dopamine)
- dopamine => dopamine [neuron] (transport; requires DRD1 {active} [neuron])
- dopamine => (degraded)
- DRD1 {inactive} [neuron] => DRD1 {active} [neuron] (requires dopamine)
- DRD1 {inactive} [Striatal Medium Spiny Neuron D1] => DRD1 {active} [Striatal Medium Spiny Neuron D1] (requires dopamine)
- DRD2 {active} [Striatal Medium Spiny Neuron D2] triggers Signalling in striatal neurons
- DRD1 {active} [Striatal Medium Spiny Neuron D1] triggers Signalling in striatal neurons
- (synthesis) => dopamine [neuron] (catalysed by Dopamine metabolism [neuron])
- LRRK2 activity [neuron] modulates Actin filament organization [microtubules]
- LRRK2 activity [neuron] modulates PI3K/AKT signaling [neuron]
- LRRK2 activity [neuron] modulates Microtubules and axonal transport [microtubules]
- LRRK2 activity [neuron] inhibits Endoplasmic Reticulum activity [Endoplasmic Reticulum]
- PI3K/AKT signaling [neuron] stimulates Endoplasmic Reticulum activity [Endoplasmic Reticulum]
- PI3K/AKT signaling [neuron] stimulates FOXO3 activity [nucleus]
- PI3K/AKT signaling [neuron] stimulates MTOR AMPK signaling [neuron]
- PI3K/AKT signaling [neuron] stimulates TFEB activity [nucleus]
- Endoplasmic Reticulum activity [Endoplasmic Reticulum] stimulates Autophagy [phagophore]
- Endoplasmic Reticulum activity [Endoplasmic Reticulum] stimulates Microtubules and axonal transport [microtubules]
- Endoplasmic Reticulum activity [Endoplasmic Reticulum] stimulates Mitophagy [mitochondrion]
- FOXO3 activity [nucleus] modulates Mitochondrial fission and fusion [mitochondrion]
- FOXO3 activity [nucleus] stimulates Mitochondrial biogenesis [neuron]
- MTOR AMPK signaling [neuron] inhibits Chaperone mediated autophagy [lysosome]
- MTOR AMPK signaling [neuron] inhibits Autophagy [phagophore]
- Chaperone mediated autophagy [lysosome] modulates Lewy body formation [Lewy body]
- TFEB activity [nucleus] stimulates Autophagy [phagophore]
- TFEB activity [nucleus] stimulates Endoplasmic Reticulum activity [Endoplasmic Reticulum]
- (synthesis) => PPARGC1A [neuron] (stimulated by CREB activity [nucleus])
- PPARGC1A [neuron] stimulates Mitochondrial biogenesis [neuron]
- PPARGC1A [neuron] stimulates TFEB activity [nucleus]
- (synthesis) => NR4A2 [neuron] (stimulated by CREB activity [nucleus])
- NR4A2 [neuron] stimulates Dopaminergic transcription [nucleus]
- Dopaminergic transcription [nucleus] stimulates Mitochondrial biogenesis [neuron]
- Dopaminergic transcription [nucleus] stimulates FOXO3 activity [nucleus]
- Dopaminergic transcription [nucleus] => dopaminergic proteins (DRD2:TH:SLC6A3:DDC) [neuron]
- Dopaminergic transcription [nucleus] stimulates Postsynaptic terminal of a DA neuron [neuron]
- Postsynaptic terminal of a DA neuron [neuron] stimulates CREB activity [nucleus]
- Postsynaptic terminal of a DA neuron [neuron] stimulates Wnt signaling [neuron]
- Postsynaptic terminal of a DA neuron [neuron] stimulates PI3K/AKT signaling [neuron]
- Postsynaptic terminal of a DA neuron [neuron] stimulates Glutathione metabolism [neuron]
- Wnt signaling [neuron] stimulates PI3K/AKT signaling [neuron]
- Wnt signaling [neuron] stimulates Endoplasmic Reticulum activity [Endoplasmic Reticulum]
- Glycolysis [astrocyte] stimulates Mitochondrial and ROS metabolism [mitochondrial matrix]
- Glycolysis [astrocyte] stimulates Glutathione metabolism [neuron]
- PINK1 [neuron] modulates Mitochondrial fission and fusion [mitochondrion]
- PINK1 [neuron] modulates Mitochondrial and ROS metabolism [mitochondrial matrix]
- PRKN [neuron] modulates Mitochondrial fission and fusion [mitochondrion]
- PRKN [neuron] modulates Mitochondrial and ROS metabolism [mitochondrial matrix]
- LRRK2 [mitochondrion] modulates Mitophagy [mitochondrion]
- LRRK2 [mitochondrion] modulates Mitochondrial fission and fusion [mitochondrion]
- Iron metabolism [neuron] stimulates Endocytic vesicles [neuron]
- Iron metabolism [neuron] stimulates Neuroinflammation [microglia]
- Iron metabolism [neuron] stimulates Endoplasmic Reticulum activity [Endoplasmic Reticulum]
- Iron metabolism [neuron] stimulates Glutathione metabolism [neuron]
- Iron metabolism [neuron] stimulates SRR signaling
- Iron metabolism [neuron] stimulates Mitochondrial and ROS metabolism [mitochondrial matrix]
- Iron metabolism [neuron] stimulates Mitochondrial fission and fusion [mitochondrion]
- Endocytic vesicles [neuron] modulates Chaperone mediated autophagy [lysosome]
- Endocytic vesicles [neuron] stimulates Dopaminergic synapse [neuron]
- Neuroinflammation [microglia] stimulates Inflammation signaling [neuron]
- Neuroinflammation [microglia] stimulates Histamine signaling [microglia]
- Neuroinflammation [microglia] modulates SHH signaling
- Inflammation signaling [neuron] stimulates Cell death [neuron]
- Inflammation signaling [neuron] stimulates Neuroinflammation [microglia]
- Histamine signaling [microglia] stimulates Cell death [neuron]
- SHH signaling stimulates Postsynaptic terminal of a DA neuron [neuron]
- SHH signaling modulates Cell death [neuron]
- SHH signaling stimulates SRR signaling
- SRR signaling stimulates Postsynaptic terminal of a DA neuron [neuron]
- DNM1L [mitochondrion] modulates Mitochondrial fission and fusion [mitochondrion]
- DNM1L [mitochondrion] stimulates Mitophagy [mitochondrion]
- LRRK2 [neuron] modulates Endocytic vesicles [neuron]
- LRRK2 [neuron] modulates Chaperone mediated autophagy [lysosome]
- NR2F1 signaling modulates Signalling in striatal neurons
- NR2F1 signaling modulates Dopaminergic synapse [neuron]
- proteins [neuron] => proteins {ubiquitinated} [neuron] (stimulated by Ubiquitin proteasome system [neuron])
- Nicotine signaling modulates Signalling in striatal neurons
- Nicotine signaling modulates Histamine signaling [microglia]
- Nicotine signaling modulates Dopaminergic synapse [neuron]
- Nicotine signaling modulates Neuroinflammation [microglia]
- LRRK2 [microglia] modulates Microglial phagocytosis [microglia]
- LRRK2 [microglia] modulates Neuroinflammation [microglia]
- Microglial phagocytosis [microglia] modulates Neuroinflammation [microglia]

Genes: SNCA, DRD2, TH, SLC6A3, DDC, DRD1, PINK1, PRKN, DNM1L, SQSTM1, PPARGC1A, NR4A2, LRRK2

Small molecules and drugs: dopamine

Outcomes and processes: Ubiquitin proteasome system, Axonal remodeling and CDK5 signaling, Cell death, NR2F1 signaling, Neuroinflammation, SRR signaling, Mitochondrial and ROS metabolism, Suggestions for curation, Glycolysis, FOXO3 activity, Nicotine signaling, Actin filament organization, SHH signaling, Inflammation signaling, MTOR AMPK signaling, Iron metabolism, Histamine signaling, Wnt signaling, Autophagy, PI3K/AKT signaling, LRRK2 activity, Postsynaptic terminal of a DA neuron, CREB activity, Signalling in striatal neurons, Dopaminergic synapse, Lewy body formation, Dopamine metabolism, Microtubules and axonal transport, Endocytic vesicles, Microglial phagocytosis, Mitochondrial fission and fusion, Glutathione metabolism, Dopaminergic transcription, Mitochondrial biogenesis, Endoplasmic Reticulum activity, TFEB activity, SNCA expression, Mitophagy, Chaperone mediated autophagy